SURF2: innate immunity interactions
Curated in InnateDB. Organism: Homo sapiens.

APP interacts with SURF2 (physical association). protein array, PMID 21832049